Map: beta-Oxidation in peroxisome
KEGG network variation map nt06021, Homo sapiens
Category: Pathway view; Lipid/glycolipid metabolism

## Members
- beta-Oxidation, peroxisome, VLCFA (N00776): Very-long-chain-acyl-CoA(n) -- ACOX1/3 >> HSD17B4 >> (ACAA1,SCP2) -> Very-long-chain-acyl-CoA(n-2)
- beta-Oxidation, peroxisome, bile acid (N00779): Trihydroxycholestanoyl-CoA -- AMACR >> ACOX2 >> HSD17B4 >> SCP2 -> Choloyl-CoA

## Diseases
- Peroxisomal beta-oxidation enzyme deficiency (H00407)

## Cross-references
- PATH: hsa01040 hsa00120
- MD: hsa_M00861 hsa_M00862
